Choline biosynthesis III

Organism: Oryza sativa
Source: Plant Reactome R-OSA-1119276; GO: choline biosynthetic process (GO:0042425)

Part of: Fatty acid and lipid metabolism

Choline is a fundamental metabolite in plants because of its contribution to the synthesis of the membrane phospholipid phosphatidylcholine, which accounts for 40 to 60% of lipids in non-plastid plant membranes. Choline is also a precursor for the formation of glycine betaine in certain plants such as spinach, where this osmoprotectant is accumulated and confers also tolerance to salinity, drought, and other environmental stresses. In addition choline has been recognized as an essential nutrient for humans. The choline biosynthetic pathway enables plants to decouple choline synthesis from lipid metabolism and provides them with the metabolic flexibility to adapt to environmental conditions where large and variable amounts of choline are beneficial for survival. The first step in choline biosynthesis is the direct decarboxylation of serine to ethanolamine, which is catalyzed by a serine decarboxylase unique to plants. Ethanolamine is widely recognized as the entrance compound to choline biosynthesis. The synthesis of choline from ethanolamine may take place at three parallel pathways, where three consecutive N-methylation steps are carried out either on free-bases, phospho-bases, phosphatidyl-bases or a mixture of the latter. The biosynthesis of choline appears to be regulated by a feedback response of phosphocholine inhibiting its own synthesis by decreasing N-methyltransferase (PEAMT) activities involved in the pathway. The activity of PEAMT was considerably increased when plants were exposed to salt stress, which is consistent with the high demand for choline as osmoprotectant precursor in such plants. The release of choline from the different pathway levels is species-specific. Phosphocholine can either be directly dephosphorylated to release choline as observed in spinach or incorporated into phosphatidylcholine with the subsequent release of choline, as in tobacco.
Data source: RiceCyc
References, PMID: 25966764, 12232019, 8051126, 11481443

Steps in order:

Reaction 1: phosphoryl-choline+CTP->CDP-choline+diphosphate
Inputs: ChoP + CTP
Outputs: CDP-Cho + PPi
Location: cytosol
Catalysed by: choline-phosphate cytidylyltransferase, choline-phosphate cytidylyltransferase activity (EC 2.7.7.15)
Where:
  ChoP = phosphocholine
  CDP-Cho = CDP-choline
  choline-phosphate cytidylyltransferase = any of choline-phosphate cytidylyltransferase (Os02g0173500), choline-phosphate cytidylyltransferase (CPCT), choline-phosphate cytidylyltransferase (Os08g0161800)
Follows, from another pathway: Choline biosynthesis I
Next: step 2

Reaction 2: CDP-choline+1,2-diacylglycerol->phosphatidylcholine+CMP
Inputs: DAG + CDP-Cho
Outputs: PC + CMP
Location: cytosol
Catalysed by: Diacylglycerol cholinephosphotransferase, diacylglycerol cholinephosphotransferase activity (EC 2.7.8.2)
Where:
  DAG = 1,2-diacyl-sn-glycerol
  PC = 1,2-diacyl-sn-glycero-3-phosphocholine
  CMP = cytidine 5'-monophosphate(2-)
  Diacylglycerol cholinephosphotransferase = any of Diacylglycerol cholinephosphotransferase (Os02g0119800), Diacylglycerol cholinephosphotransferase (Os06g0204400)
Next: step 3

Reaction 3: phosphatidylcholine+H2O->choline+1,2-diacylglycerol-3-phosphate
Inputs: PC [cytosol] + H2O
Outputs: PA [cytosol] + Cho [cytosol]
Catalysed by: phospholipase D [cytosol], D-type glycerophospholipase activity (EC 3.1.4.4)
Where:
  PA = phosphatidate(2-)
  Cho = choline
  phospholipase D = any of phospholipase D (Os09g0543100), phospholipase D (Os03g0840800), phospholipase D (PLD2), phospholipase D (Os05g0171000), phospholipase D (Os03g0119100), phospholipase D (Os03g0391400), phospholipase D (Os07g0260400), phospholipase D (Os09g0421300), phospholipase D (Os06g0604200), phospholipase D (Os06g0604300), phospholipase D (Os05g0358700), phospholipase D (Os10g0524400), phospholipase D (PLD1)

Genes (18): CPCT, Os02g0119800, Os02g0173500, Os03g0119100, Os03g0391400, Os03g0840800, Os05g0171000, Os05g0358700, Os06g0204400, Os06g0604200, Os06g0604300, Os07g0260400, Os08g0161800, Os09g0421300, Os09g0543100, Os10g0524400, PLD1, PLD2